Adenylate cyclase-Glp1-Glp1r complex
Organism: Rattus norvegicus
Source: CORUM 5.0

Subunits:
- Adcy3
- Gcg
- Glp1r